Equation: 3-hydroxy-2-methylpyridine-5-carboxylate + NADH + O2 = 2-(acetamidomethylene)succinate + NAD(+)
Left side:
- 3-hydroxy-2-methylpyridine-5-carboxylate [5-hydroxy-6-methylpyridine-3-carboxylate]: CHEBI:57528; formula C7H6NO3, charge -1; SMILES Cc1ncc(C(=O)[O-])cc1O
- NADH [NADH(2−)]: CHEBI:57945; formula C21H27N7O14P2, charge -2; SMILES NC(=O)C1=CN([C@@H]2O[C@H](COP(=O)([O-])OP(=O)([O-])OC[C@H]3O[C@@H](n4cnc5c(N)ncnc54)[C@H](O)[C@@H]3O)[C@@H](O)[C@H]2O)C=CC1
- O2 [dioxygen]: CHEBI:15379; formula O2, charge 0; SMILES O=O
Right side:
- 2-(acetamidomethylene)succinate [2-(acetamidomethylidene)succinate(2−)]: CHEBI:57698; formula C7H7NO5, charge -2; SMILES CC(=O)N/C=C(/CC(=O)[O-])C(=O)[O-]
- NAD(+) [NAD(1−)]: CHEBI:57540; formula C21H26N7O14P2, charge -1; SMILES NC(=O)c1ccc[n+]([C@@H]2O[C@H](COP(=O)([O-])OP(=O)([O-])OC[C@H]3O[C@@H](n4cnc5c(N)ncnc54)[C@H](O)[C@@H]3O)[C@@H](O)[C@H]2O)c1
Reaction SMILES (left to right): CC1=C(O)C=C(C(=O)[O-])C=N1.NC(=O)C1=CN([C@@H]2O[C@H](COP(=O)([O-])OP(=O)([O-])OC[C@H]3O[C@@H](N4C=NC5=C4N=CN=C5N)[C@H](O)[C@@H]3O)[C@@H](O)[C@H]2O)C=CC1.O=O>>CC(=O)N/C=C(/CC(=O)[O-])C(=O)[O-].NC(=O)C1=CC=C[N+]([C@@H]2O[C@H](COP(=O)([O-])OP(=O)([O-])OC[C@H]3O[C@@H](N4C=NC5=C4N=CN=C5N)[C@H](O)[C@@H]3O)[C@@H](O)[C@H]2O)=C1
Status: approved, chemically balanced.

Enzymes curated in Swiss-Prot (2 proteins, 2 organisms):
- Mesorhizobium japonicum (strain LMG 29417 / CECT 9101 / MAFF 303099) (Mesorhizobium loti (strain MAFF 303099)): mlr6788 (Q988D3; physiological direction left-to-right; experimental; PMID:17270714, PMID:19317437, PMID:27568368)
- Pseudomonas sp: (O08453; physiological direction left-to-right; experimental; PMID:25639849, PMID:9054568, PMID:9201954, PMID:9374863)

Literature: PMID:4306031

Enzyme classification: EC 1.14.13.242, 3-hydroxy-2-methylpyridine-5-carboxylate monooxygenase
Gene Ontology function: GO:0047081 3-hydroxy-2-methylpyridine-5-carboxylate monooxygenase [NAD(P)H] activity
Cross-references: MetaCyc 1.14.12.4-RXN; KEGG R03385
Rhea entry RHEA:10860.
